beta-L-galactose (cpd27360) in ModelSEED biochemistry

formula C6H12O6, charge 0, mass 180.0; SMILES OC[C@@H]1O[C@H](O)[C@@H](O)[C@H](O)[C@@H]1O; InChIKey WQZGKKKJIJFFOK-KGJVWPDLSA-N

Synonyms: beta-L-galactopyranose

MetaCyc CPD-25003, L-GALACTOSE

Formed in:
- H2O + Galactans <=> (1,6)-beta-galactobiose + beta-L-galactose (rxn17943, EC 3.2.1.164)
- H2O [inside] + ATP [inside] + beta-L-galactose [outside] => ADP [inside] + Phosphate [inside] + H+ [inside] + beta-L-galactose [inside] (rxn18462, EC 3.6.3.17)
- 2 H2O + GDP-L-galactose => Phosphate + 2 H+ + GMP + beta-L-galactose (rxn23753)
- H2O + alpha-L-galactose-1-phosphate => Phosphate + beta-L-galactose (rxn27010, EC 3.1.3.-)
- beta-L-galactose [outside] <=> beta-L-galactose [inside] (rxn38519)
Consumed in:
- NAD + beta-L-galactose <=> NADH + H+ + L-Galactono-1,4-lactone (rxn23754, EC 1.1.1.316)